# Gnat2
Organism: Mus musculus
Protein name: Guanine nucleotide-binding protein G(t) subunit alpha-2

Ligands in cell-cell communication lists:
- Pdyn (Proenkephalin-B): listed by NicheNet v1; predicted
- Pomc (Pro-opiomelanocortin): listed by NicheNet v1; predicted